ASNS (Homo sapiens): relations recorded in HumanCyc
The pairs below are inferred automatically from reactions and complexes. Any citations are for those, not for the pair itself.

ASNS catalyses a step that follows the step catalysed by ACY3 [PMID 2564390, 2886907, 8252036]; AGA [PMID 2564390, 10571008]; ASPA [PMID 2564390, 16669630, 17027983, 17194761, 18280251]; ASPG [PMID 2564390, 24657844, 28542249]; ASRGL1 [PMID 2564390, 19839645, 22861376, 22891768, 24768817]; GLUL [PMID 2564390, 2886907, 8551033, 9359847, 16267323, 18005987]; GOT1 [PMID 2225456, 2564390, 2886907, 6930651, 7460273]; GOT1L1 [PMID 2564390]; SLC1A1 [PMID 2564390, 2886907, 14530974]; SLC1A2 [PMID 2564390, 2886907, 14530974]; SLC1A6 [PMID 2564390, 2886907, 14530974]; SLC38A1 [PMID 2564390, 2886907, 10747860, 10891391, 10930503, 11325958 and 2 more]; SLC38A5 [PMID 2564390, 2886907, 10823827, 12845534]; SLC3A2 [PMID 2564390, 2886907, 10734121, 10863037, 11546643, 14770310 and 1 more]; SLC7A6 [PMID 2564390, 2886907, 11546643, 14770309, 14770310, 18195088].
ASNS catalyses a step that precedes the step catalysed by ABAT [PMID 2564390]; AK1 [PMID 2564390, 2886907]; AK2 [PMID 2564390, 5484814, 6182143]; AK3 [PMID 2564390]; AK4 [PMID 2564390]; AK5 [PMID 2564390, 2886907, 9434148, 10215863]; AK7 [PMID 2564390, 2886907]; AK8 [PMID 2564390]; AMPD1 [PMID 1400401, 1429593, 2345176, 2564390, 2886907, 9857047]; AMPD2 [PMID 1400401, 1429593, 2345176, 2564390, 2886907, 7646062 and 2 more]; AMPD3 [PMID 1400401, 1429593, 2345176, 2564390, 2886907, 9857047]; ASPG [PMID 2564390, 24657844, 28542249]; ASRGL1 [PMID 2564390, 19839645]; EARS2 [PMID 2564390]; EPRS1 [PMID 2564390, 8188258]; FPGS [PMID 1409616, 2564390, 2886907, 8662720, 10777604]; GAD1 [PMID 1924293, 2564390, 2886907, 8088791, 10673368, 14691540 and 2 more]; GAD2 [PMID 1924293, 2564390, 2886907, 8088791, 10673368, 14691540 and 2 more]; GCLC [PMID 2564390, 2886907, 7826375, 9675072, 10515893, 10733484 and 2 more]; GCLM [PMID 2564390, 2886907, 7826375, 9675072, 10515893, 10733484 and 2 more]; GLUL [PMID 2564390, 2886907, 8551033, 9359847, 16267323, 18005987 and 1 more]; GOT1 [PMID 2225456, 2564390, 2886907, 3346220, 6930651, 7113743 and 3 more]; GOT1L1 [PMID 2564390]; GPT [PMID 1931970, 2564390, 2886907, 9119391, 11863375]; GPT2 [PMID 2564390, 2886907, 11863375].
ASNS catalyses a step that precedes the step catalysed by NAGS [PMID 2564390, 7126172]; NARS1 [PMID 2564390, 9421509]; NARS2 [PMID 2564390]; NT5C1A [PMID 2564390, 8967393, 11133996]; NT5C1B [PMID 2564390, 11690631, 12750059]; NT5C2 [PMID 2564390, 2886907, 11133996]; NT5C3A [PMID 2564390]; NT5E [PMID 2564390]; PSAT1 [PMID 2564390, 2886907, 12633500]; RIMKLA [PMID 2564390, 20657015, 21454531, 21644997]; SLC17A6 [PMID 2564390, 2886907, 8632143, 11432869, 11698620, 12151341 and 2 more]; SLC17A7 [PMID 2564390, 2886907, 8632143, 11001057, 11432869, 11698620 and 4 more]; SLC17A8 [PMID 2564390, 2886907, 8632143, 11432869, 11698620, 12151341 and 3 more]; SLC3A2 [PMID 2564390, 2886907, 7358676, 11417227, 14770310, 15151999]; SLC7A11 [PMID 2564390, 2886907, 7358676, 11417227, 14770310, 15151999].